Pathway figure: Conversion from DHEA to DHT requires 3Beta-hydroxysteroid dehydrogenase (3BHSD), steroid-5Alpha-reductase (SRD5A), and 17Beta-hydroxysteroid dehydrogenase (17BHSD) isoenzymes
Paper: Androgen metabolism in prostate cancer: from molecular mechanisms to clinical consequences. K-H Chang, et al. Br J Cancer. 2014 Sep 23;111(7):1249-1254. PMC4183835, F1

Caption: Conversion from DHEA to DHT requires 3β-hydroxysteroid dehydrogenase (3βHSD), steroid-5α-reductase (SRD5A), and 17β-hydroxysteroid dehydrogenase (17βHSD) isoenzymes. The initial rate-limiting reaction converts the 3β-hydroxyl group to a 3-keto moiety and isomerises the Δ5 to a Δ4 structure, which is catalysed by 3βHSD and produces AD as an intermediate metabolite. In the conversion of AD to DHT, metabolic flux can occur either through AD→T→DHT (the conventional pathway, shown in red) or AD→5α-dione→DHT (the 5α-dione pathway, shown in blue). The 5α-dione pathway is the major pathway utilised for DHT synthesis from adrenal precursors in CRPC. Abbreviations: 3αHSD, 3α-hydroxysteroid dehydrogenase; AD, Δ4-androstenedione; A5diol, Δ5-androstene-3β,17β-diol.
